Organism: Plasmodium berghei

Member: Cytochrome c oxidase subunit 1, gene COI, UniProt O99252, EC 7.1.1.9
  4 Fe(II)-[cytochrome c] + O2 + 8 H(+)(in) => 4 Fe(III)-[cytochrome c] + 2 H2O + 4 H(+)(out) [RHEA:11436]
  Cofactors: heme, Cu cation
  Location: Mitochondrion inner membrane; Multi-pass membrane protein
  Evidence for the pathway: by similarity

Pathway: oxidative phosphorylation (energy metabolism) in Plasmodium berghei.
